Variant: CLN8 mutation
KEGG variant 2055v1, Homo sapiens
Type: Loss of function
Gene: CLN8  protein CLN8

Variations:
  mutations; OmimVar: 607837

Networks:
  Lysosome biogenesis (nt06550)

Diseases:
  Neuronal ceroid lipofuscinosis (H00149)

References:
  Ranta S et al. Variant late infantile neuronal ceroid lipofuscinosis in a subset of Turkish patients is allelic to Northern epilepsy. Hum Mutat 23:300-5 (2004) doi:10.1002/humu.20018
  Vantaggiato C et al. A novel CLN8 mutation in late-infantile-onset neuronal ceroid lipofuscinosis (LINCL) reveals aspects of CLN8 neurobiological function. Hum Mutat 30:1104-16 (2009) doi:10.1002/humu.21012
